Reaction catalysed:
- Specific for a P1 residue that is hydrophobic, and P1' variable, but often Pro
Cofactors recorded on its proteins: Mg(2+) (49)

Swiss-Prot proteins (51 in 51 organisms):
- Human immunodeficiency virus type 1 group M subtype A (isolate MAL) (HIV-1): gag-pol (P04588)
- Human immunodeficiency virus type 1 group M subtype A (isolate U455) (HIV-1): gag-pol (P24740)
- Human immunodeficiency virus type 1 group M subtype B (isolate ARV2/SF2) (HIV-1): gag-pol (P03369)
- Human immunodeficiency virus type 1 group M subtype B (isolate BH10) (HIV-1): gag-pol (P03366)
- Human immunodeficiency virus type 1 group M subtype B (isolate BH5) (HIV-1): gag-pol (P04587)
- Human immunodeficiency virus type 1 group M subtype B (isolate BRU/LAI) (HIV-1): gag-pol (P03367)
- Human immunodeficiency virus type 1 group M subtype B (isolate CDC-451) (HIV-1): gag-pol (P05960)
- Human immunodeficiency virus type 1 group M subtype B (isolate HXB2) (HIV-1): gag-pol (P04585)
- Human immunodeficiency virus type 1 group M subtype B (isolate JH32) (HIV-1): gag-pol (P12498)
- Human immunodeficiency virus type 1 group M subtype B (isolate JRCSF) (HIV-1): gag-pol (P20875)
- Human immunodeficiency virus type 1 group M subtype B (isolate LW123) (HIV-1): gag-pol (P0C6F2)
- Human immunodeficiency virus type 1 group M subtype B (isolate MN) (HIV-1): gag-pol (P05961)
- Human immunodeficiency virus type 1 group M subtype B (isolate NY5) (HIV-1): gag-pol (P12497)
- Human immunodeficiency virus type 1 group M subtype B (isolate OYI) (HIV-1): gag-pol (P20892)
- Human immunodeficiency virus type 1 group M subtype B (isolate RF/HAT3) (HIV-1): gag-pol (P05959)
- Human immunodeficiency virus type 1 group M subtype B (isolate YU-2) (HIV-1): gag-pol (P35963)
- Human immunodeficiency virus type 1 group M subtype B (strain 89.6) (HIV-1): gag-pol (Q73368)
- Human immunodeficiency virus type 1 group M subtype C (isolate 92BR025) (HIV-1): gag-pol (O12158)
- Human immunodeficiency virus type 1 group M subtype C (isolate ETH2220) (HIV-1): gag-pol (Q75002)
- Human immunodeficiency virus type 1 group M subtype D (isolate ELI) (HIV-1): gag-pol (P04589)
- Human immunodeficiency virus type 1 group M subtype D (isolate NDK) (HIV-1): gag-pol (P18802)
- Human immunodeficiency virus type 1 group M subtype D (isolate Z2/CDC-Z34) (HIV-1): gag-pol (P12499)
- Human immunodeficiency virus type 1 group M subtype F1 (isolate 93BR020) (HIV-1): gag-pol (O89290)
- Human immunodeficiency virus type 1 group M subtype F1 (isolate VI850) (HIV-1): gag-pol (Q9QSR3)
- Human immunodeficiency virus type 1 group M subtype F2 (isolate MP255) (HIV-1): gag-pol (Q9QBZ5)
- Human immunodeficiency virus type 1 group M subtype F2 (isolate MP257) (HIV-1): gag-pol (Q9QBZ1)
- Human immunodeficiency virus type 1 group M subtype G (isolate 92NG083) (HIV-1): gag-pol (O41798)
- Human immunodeficiency virus type 1 group M subtype G (isolate SE6165) (HIV-1): gag-pol (O89940)
- Human immunodeficiency virus type 1 group M subtype H (isolate 90CF056) (HIV-1): gag-pol (O93215)
- Human immunodeficiency virus type 1 group M subtype H (isolate VI991) (HIV-1): gag-pol (Q9Q720)
- Human immunodeficiency virus type 1 group M subtype J (isolate SE9173) (HIV-1): gag-pol (Q9WC63)
- Human immunodeficiency virus type 1 group M subtype J (isolate SE9280) (HIV-1): gag-pol (Q9WC54)
- Human immunodeficiency virus type 1 group M subtype K (isolate 96CM-MP535) (HIV-1): gag-pol (Q9QBY3)
- Human immunodeficiency virus type 1 group M subtype K (isolate 97ZR-EQTB11) (HIV-1): gag-pol (Q9QBZ9)
- Human immunodeficiency virus type 1 group N (isolate YBF106) (HIV-1): gag-pol (Q9IDV9)
- Human immunodeficiency virus type 1 group N (isolate YBF30) (HIV-1): gag-pol (O91080)
- Human immunodeficiency virus type 1 group O (isolate ANT70) (HIV-1): gag-pol (Q77373)
- Human immunodeficiency virus type 1 group O (isolate MVP5180) (HIV-1): gag-pol (Q79666)
- Simian immunodeficiency virus (isolate CPZ GAB1) (SIV-cpz) (Chimpanzee immunodeficiency virus): gag-pol (P17283)
- Simian immunodeficiency virus (isolate EK505) (SIV-cpz) (Chimpanzee immunodeficiency virus): gag-pol (Q1A249)
- Simian immunodeficiency virus (isolate F236/smH4) (SIV-sm) (Simian immunodeficiency virus sooty mangabey monkey): gag-pol (P12502)
- Simian immunodeficiency virus (isolate GB1) (SIV-mnd) (Simian immunodeficiency virus mandrill): gag-pol (P22382)
- Simian immunodeficiency virus (isolate MB66) (SIV-cpz) (Chimpanzee immunodeficiency virus): gag-pol (Q1A267)
- Simian immunodeficiency virus (isolate Mm142-83) (SIV-mac) (Simian immunodeficiency virus rhesus monkey): gag-pol (P05896)
- Simian immunodeficiency virus (isolate Mm251) (SIV-mac) (Simian immunodeficiency virus rhesus monkey): gag-pol (P05897)
- Simian immunodeficiency virus (isolate PBj14/BCL-3) (SIV-sm) (Simian immunodeficiency virus sooty mangabey monkey): gag-pol (P19505)
- Simian immunodeficiency virus (isolate TAN1) (SIV-cpz) (Chimpanzee immunodeficiency virus): gag-pol (Q8AII1)
- Simian immunodeficiency virus agm.grivet (isolate AGM gr-1) (SIV-agm.gri) (Simian immunodeficiency virus African green monkey grivet): gag-pol (Q02836)
- Simian immunodeficiency virus agm.vervet (isolate AGM TYO-1) (SIV-agm.ver) (Simian immunodeficiency virus African green monkey vervet): gag-pol (P05895)
- Simian immunodeficiency virus agm.vervet (isolate AGM155) (SIV-agm.ver) (Simian immunodeficiency virus African green monkey vervet): gag-pol (P27973)
- Simian immunodeficiency virus agm.vervet (isolate AGM3) (SIV-agm.ver) (Simian immunodeficiency virus African green monkey vervet): gag-pol (P27980)

This is EC 3.4.23.16, HIV-1 retropepsin.
Other names: human immunodeficiency virus type 1 protease
Class: Hydrolases (EC 3.-.-.-) > Acting on peptide bonds (peptidases) (EC 3.4.-.-) > Aspartic endopeptidases (EC 3.4.23.-)
Comments:
- Present in human immunodeficiency virus type 1.
- Contributes to the maturation of the viral particle, and is a target of antiviral drugs.
- Active enzyme is a dimer of identical 11-kDa subunits.
- Similar enzymes occur in other retroviruses.
- Belongs to peptidase family A2.
